Compound: 17beta-Hydroxy-17-methylandrost-4-ene-3,11-dione
KEGG compound C14615

[Properties]
* Formula: C20H28O3
* Exact mass: 316.2038
* Mol weight: 316.4345

[Cross-references]
* CAS: 5419-48-7
* PubChem: 17395615
* ChEBI: 34181
* NIKKAJI: J543.810A
